Selenocysteinyl-tRNA(Sec) biosynthesis in Bdellovibrio bacteriovorus (strain ATCC 15356 / DSM 50701 / NCIMB 9529 / HD100)

Class: Aminoacyl-tRNA biosynthesis

Sub-pathway: L-seryl-tRNA(Sec) from L-serine and tRNA(Sec)
Step 1 of 1: Serine--tRNA ligase, gene serS (Bd0077), UniProt Q6MRK1, EC 6.1.1.11
  tRNA(Ser) + L-serine + ATP = L-seryl-tRNA(Ser) + AMP + diphosphate + H(+) [RHEA:12292]
  tRNA(Sec) + L-serine + ATP = L-seryl-tRNA(Sec) + AMP + diphosphate + H(+) [RHEA:42580]
  Location: Cytoplasm
  Evidence for the pathway: by sequence model
